Organism: Mycobacterium ulcerans (strain Agy99)

Sub-pathway: S-adenosyl-L-methionine from L-methionine
Step 1 of 1: S-adenosylmethionine synthase, gene metK (MUL_1791), UniProt A0PPJ8, EC 2.5.1.6
  L-methionine + ATP + H2O = S-adenosyl-L-methionine + phosphate + diphosphate [RHEA:21080]
  Cofactors: Mg(2+), K(+)
  Location: Cytoplasm
  Function: Catalyzes the formation of S-adenosylmethionine (AdoMet) from methionine and ATP. The overall synthetic reaction is composed of two sequential steps, AdoMet formation and the subsequent tripolyphosphate hydrolysis which occurs prior to release of AdoMet from the enzyme.
  Evidence for the pathway: by sequence model

Pathway: S-adenosyl-L-methionine biosynthesis (amino-acid biosynthesis) in Mycobacterium ulcerans (strain Agy99).
